Regulator: ZMPSTE24 (zinc metallopeptidase STE24)
Species: Homo sapiens
Database: CollecTRI2
Regulator class: candidate transcription cofactor
Content: signed links from curated resources and from text mining of abstracts (ExTRI2); counts in brackets are statements of an increase or a decrease

Activated targets (4):
- CACNA1C (calcium voltage-gated channel subunit alpha1 C): ExTRI2 (2 up, 0 down); PMID 31120193
- FLT3LG (fms related receptor tyrosine kinase 3 ligand): ExTRI2; PMID 24764515
- TSLP (thymic stromal lymphopoietin): ExTRI2; PMID 24764515
- VCAM1 (vascular cell adhesion molecule 1): ExTRI2; PMID 24764515

Repressed targets (13):
- SERPINE1 (serpin family E member 1): ExTRI2 (1 up, 1 down); PMID 34003736
- BCL2 (BCL2 apoptosis regulator): ExTRI2; PMID 23190830
- CBX5 (chromobox 5): ExTRI2; PMID 24584199
- BAX (BCL2 associated X, apoptosis regulator): ExTRI2; PMID 23190830
- ACE2 (angiotensin converting enzyme 2): ExTRI2; PMID 34003736
- CASP1 (caspase 1): ExTRI2; PMID 34448355
- MTOR (mechanistic target of rapamycin kinase): ExTRI2; PMID 32282093
- LMNA (lamin A/C): ExTRI2 (2 up, 2 down); PMID 15317753, 18366013, 27774687, 15843403, 29794150, 33315887, 30625386, 22718200 and 1 more
- BBC3 (BCL2 binding component 3): ExTRI2; PMID 23190830
- GAS2 (growth arrest specific 2): ExTRI2 (1 up, 1 down); PMID 28990109
- TP53 (tumor protein p53): ExTRI2; PMID 23190830
- CCL2 (C-C motif chemokine ligand 2): ExTRI2; PMID 29760459
- NLRP3 (NLR family pyrin domain containing 3): ExTRI2; PMID 34448355

Targets with no sign in the literature, given a negative sign by the database's default rules (2):
- HMGB1 (high mobility group box 1): ExTRI2; PMID 21828285
- VIM (vimentin): ExTRI2; PMID 21828285
